Left side:
- 2,4,6-trinitrotoluene: CHEBI:46053; formula C7H5N3O6, charge 0; SMILES Cc1c([N+](=O)[O-])cc([N+](=O)[O-])cc1[N+](=O)[O-]
- glutathione [glutathionate(1−)]: CHEBI:57925; formula C10H16N3O6S, charge -1; SMILES [NH3+][C@@H](CCC(=O)N[C@@H](CS)C(=O)NCC(=O)[O-])C(=O)[O-]
Right side:
- S-(4,6-dinitrotoluyl)glutathione [2-glutathionyl-4,6-dinitrotoluene(1−)]: CHEBI:231531; formula C17H20N5O10S, charge -1; SMILES Cc1c(SC[C@H](NC(=O)CC[C@H]([NH3+])C(=O)[O-])C(=O)NCC(=O)[O-])cc([N+](=O)[O-])cc1[N+](=O)[O-]
- nitrite: CHEBI:16301; formula NO2, charge -1; SMILES O=N[O-]
- H(+) [hydron]: CHEBI:15378; formula H, charge 1; SMILES [H+]
Reaction SMILES (left to right): CC1=C([N+](=O)[O-])C=C([N+](=O)[O-])C=C1[N+](=O)[O-].[NH3+][C@@H](CCC(=O)N[C@@H](CS)C(=O)NCC(=O)[O-])C(=O)[O-]>>CC1=C(SC[C@H](NC(=O)CC[C@H]([NH3+])C(=O)[O-])C(=O)NCC(=O)[O-])C=C([N+](=O)[O-])C=C1[N+](=O)[O-].O=N[O-].[H+]
Status: approved, chemically balanced.

Literature: PMID:24733884

These participants make up RHEA:80519: 2,4,6-trinitrotoluene + glutathione = S-(4,6-dinitrotoluyl)glutathione + nitrite + H(+)
